Regulon: psdR regulon
Species: Bacillus subtilis 168
Database: SubtiWiki
Description: two-component response regulator (OmpR family)
Regulator gene: two-component response regulator [PsdS] responding to lipid II-binding lantibiotics (nisin and gallidermin)
Function: resistance against toxic peptides
Locus: BSU_34720

Activated targets (4):
Operon psdR-psdS-psdA-psdB
  - psdR (BSU_34720), two-component response regulator (OmpR family)
  - psdS (BSU_34710), two-component sensor kinase
  - psdA (BSU_34700), ABC transporter (ATP-binding protein)
  - psdB (BSU_34690), ABC transporter (permease)
